C1b-C1y:*-O2x:C1c+N1b-C1y+N1b; O1a-O2x:*-C1y:C1c-C1y
KEGG reaction class RC00933 (atom-type changes at the reaction centre, the different atoms and the matched atoms)

Substrate-product pairs:
- 5-Amino-6-(5'-phosphoribosylamino)uracil / 5-Amino-6-(5'-phospho-D-ribitylamino)uracil
- 2,5-Diamino-6-(5-phospho-D-ribosylamino)pyrimidin-4(3H)-one / 2,5-Diamino-6-(5-phospho-D-ribitylamino)pyrimidin-4(3H)-one

Reactions:
- 5-Amino-6-(5'-phospho-D-ribitylamino)uracil + NADP+ <=> 5-Amino-6-(5'-phosphoribosylamino)uracil + NADPH + H+ (R03458)
- 2,5-Diamino-6-(5-phospho-D-ribosylamino)pyrimidin-4(3H)-one + NADH + H+ <=> 2,5-Diamino-6-(5-phospho-D-ribitylamino)pyrimidin-4(3H)-one + NAD+ (R09375)
- 2,5-Diamino-6-(5-phospho-D-ribosylamino)pyrimidin-4(3H)-one + NADPH + H+ <=> 2,5-Diamino-6-(5-phospho-D-ribitylamino)pyrimidin-4(3H)-one + NADP+ (R09376)

Pathways:
- Riboflavin metabolism (rn00740)
- Metabolic pathways (rn01100)
- Biosynthesis of secondary metabolites (rn01110)
- Biosynthesis of cofactors (rn01240)

Orthologs:
- 5-amino-6-(5-phosphoribosylamino)uracil reductase [EC:1.1.1.193] (K00082)
- diaminohydroxyphosphoribosylaminopyrimidine deaminase / 5-amino-6-(5-phosphoribosylamino)uracil reductase [EC:3.5.4.26 1.1.1.193] (K11752)
- 2,5-diamino-6-(ribosylamino)-4(3H)-pyrimidinone 5'-phosphate reductase [EC:1.1.1.302] (K14654)
